Possible Homo sapiens genes, matched automatically to the figure's text: PTEN, GSK3B, THRB

Caption: A proposed model illustrating the effects of reduced TH in thyroid cancer development in ThrbPV/PV-PTU mice. In ThrbPV/PV thyroid tumor cells, TRβPV directly interacts with PI3K to activate AKT signaling pathway (). By suppression of TH in these cells, the membrane receptor integrin αvβ3 was downregulated. In addition, the PTEN activity was activated, which decreased the formation of PIP3. The reduction of PIP3 decreased the p-AKT and its downstream β-catenin and GSK3β signaling cascades to inhibit cell proliferation. The solid arrows indicate the direction of signaling cascade. The broken arrows mark the up and down changes.
Paper: Activation of tumor cell proliferation by thyroid hormone in a mouse model of follicular thyroid carcinoma. C Lu, et al. Oncogene. ;31(16):2007-2016. PMC3728834, Figure 7
Pathway figure: Proposed model illustrating the effects of reduced TH in thyroid cancer development in ThrbPV/PV-PTU mice
